The K+ Channel Accessory Protein (KChAP) Family (TC 8.A.15)

Transporter Classification Database family. Class 8: Accessory Factors Involved in Transport; subclass 8.A: Auxiliary transport proteins. 4 transport systems.

8.A.15.1.1  K+ channel auxiliary subunit (KChAP) of 628 aas; almost identical to the human ortholog with acc # B3KNI3. It is also called E3 SUMO-protein ligase PIAS3 isoform X1 or protein inhibitor of activated STAT 3, isoform CRA_b.
Example: KChAP of Mus musculus [Animals]
Protein: Pias3 (O70260) - E3 SUMO-protein ligase PIAS3 - Rattus norvegicus (Rat) - Nucleus speckle
PMIDs: 9565597, 11709556, 11997457
Pfam: PF02891

8.A.15.1.2  Zinc finger MIZ domain-containing protein 2, isoform X4 of 897 aas, zf-MIZ or ZMIZ2. Shows extensive sequence similarity with 8.A.15.1.1 with residues 517 - 677 in the former protein aligning with residues 276 - 425 of the latter with a score of e-18 in TC BLAST. No function related to a transporter has been identified.
Example: zf-MIZ2 of Homo sapiens
Protein: XP_005249928.1 - PREDICTED: zinc finger MIZ domain-containing protein 2 isoform X4 - Homo sapiens

8.A.15.1.3  Uncharacterized protein of 530 aas; may be a SUMO ligase.
Example: UP of Paracoccidioides brasiliensis
Protein: C1GLC0 - Uncharacterized protein - Paracoccidioides brasiliensis (strain Pb18)

8.A.15.1.4  Uncharacterized protein of 887 aas.
Example: UP of Oryza sativa subsp. indica (Rice)
Protein: B8B381 - Uncharacterized protein - Oryza sativa subsp. indica (Rice)